Possible Homo sapiens genes, matched automatically to the figure's text: NLRP3, TLR4, MYD88, RELA, IL1B

Caption: Activation starts with ligand binding to TLR4, which initiates a signaling cascade that releases NF-κB to translocate to the nucleus. Once in the nucleus, NF-κB mediates the transcription of NLRP3, ASC, pro-IL-1β, and pro-IL-18. Once these are transcribed, the inflammasome is considered primed. A second signal, from either a pattern or damage activated molecular pathogen (PAMPS or DAMPs), then initiates assembly of the inflammasome complex, which then activates caspase-1. Active caspase-1 then proteolytically cleaves the pro-forms of the cytokines, enabling release of the mature cytokines to promote inflammation.
Paper: Dopamine activates NF-κB and primes the NLRP3 inflammasome in primary human macrophages. R.A. Nolan, et al. Brain Behav Immun Health. ;2:100030. PMC7929492, F1
Pathway figure: Canonical activation pathway for the NLRP3 inflammasome
